lactose degradation II in Arabidopsis thaliana
Subsystem of Published model iRS1597, a genome-scale metabolic model of Arabidopsis thaliana. It holds 1 reaction and 2 genes.
The model file names no subsystems; reactions are grouped by the subsystem or pathway that their identifiers have in BiGG, VMH, KEGG or MetaCyc, so a group may be only a fragment of its pathway.

1. 3-Ketolactose galactohydrolase
   beta-D-Glucose + 3-Keto-beta-D-galactose <=> H2O + 3-Ketolactose  (cytoplasm)
   Genes: BGAL2 or AT3G54440

Genes: BGAL2, AT3G54440